UBA52 (ubiquitin A-52 residue ribosomal protein fusion product 1)
Signalling relations curated in SPIKE. Organism: Homo sapiens.

- Member of: 60S ribosomal complex (complex)
- Interacts with: RAPGEF4 (IP) [PMID 16713569]; HGS (IP) [PMID 16713569]; STAM2 (IP) [PMID 16713569]; UBQLN1 (IP) [PMID 16713569]; LAPTM5 (Y2H) [PMID 15231748]; KLHL8 (IP) [PMID 16713569]; USP7 (IP) [PMID 16713569]; UCHL3 (IP) [PMID 16713569]; SMAD2 (Y2H) [PMID 15231748]; RNF11 (Y2H) [PMID 15231748]; UBE2O (Y2H) [PMID 19549727]; RAD23B (IP) [PMID 16713569]; TNFRSF1A (Y2H) [PMID 14743216, 17145710]; MAP3K3 (Y2H) [PMID 14743216, 17145710]; GRB2 (Y2H) [PMID 20936779]